PPFIA4: pathway-derived functional interactions
Reactome functional interaction network. Organism: Homo sapiens.

- PPFIA4 is acted on by [activation, same complex, shared input] UNC13B.
- PPFIA4 is acted on by [activation] APBA1, CASK, LIN7A, LIN7B, LIN7C.
- PPFIA4 is acted on by [catalysis, same complex, shared input] RAB3A, SLC17A7, SLC18A2, SLC18A3, SYT1, VAMP2.
- PPFIA4 is functionally linked, without direction, to [same complex, shared input] CPLX1, PTPRD, PTPRF, PTPRS, SNAP25, STX1A, STXBP1.
- PPFIA4 is functionally linked, without direction, to [same complex] RIMS1, TSPOAP1.